RNGTT (RNA guanylyltransferase and 5-phosphatase)
Signalling relations curated in SPIKE. Organism: Homo sapiens.

- Member of: CE:Pol II CTD:Spt5 complex (complex)